# TNF signaling pathway; NF-kappa B signaling pathway
Organism: Homo sapiens
Source: CPAD, pathway category

Members (2):
1. ADAM10, OLR1